Relations of Homo sapiens docosahexaenoate in Recon X, through Pathway Commons
The pairs below are inferred automatically from reactions and complexes. Any citations are for those, not for the pair itself.

docosahexaenoate is used to produce 10-hydroperoxy-h4-neuroprostane [PMID 10694406, 12088281]; 11-Hydroperoxy-H4-neuroprostane [PMID 10694406, 12088281].
docosahexaenoate reacts with superoxide [PMID 10694406].